A drug

[Properties]
Formula: C22H24FN3O2
Exact mass: 381.1853
Mol weight: 381.44

[Efficacy]
Antipsychotic

[Targets]
DRD2

[Pathways of the targets]
Neuroactive ligand-receptor interaction (hsa04080)
Dopaminergic synapse (hsa04728)

[Interactions]
Drug interaction

[Class]
Neuropsychiatric agent
DG03200  Antipsychotic agent
DG01940  Butyrophenone derivative

This drug is Benperidol (USAN/INN).
KEGG drug D02627
Also called: Anquil (TN)

[Classification]
Anatomical Therapeutic Chemical (ATC) classification > N NERVOUS SYSTEM > N05 PSYCHOLEPTICS > N05A ANTIPSYCHOTICS > N05AD Butyrophenone derivatives > N05AD07 Benperidol
Drug groups > Neuropsychiatric agent > DG03200  Antipsychotic agent > DG01940  Butyrophenone derivative
Target-based classification of drugs > G Protein-coupled receptors > Rhodopsin family > Dopamine > DRD2

[Comment]
Butyrophenone derivative
ATC code: N05AD07

[Cross-references]
CAS: 2062-84-2
PubChem: 17396797
LigandBox: D02627
NIKKAJI: J7.316D
